Increase, Mitochondrial ATP synthase antagonism
Key event 1785, AOP-Wiki

Level of organisation: Molecular
Downstream events: Decrease, Adenosine triphosphate pool

Part of:
- Mitochondrial ATP synthase antagonism leading to growth inhibition (1) (AOP 290, as molecular initiating event)
- Mitochondrial ATP synthase antagonism leading to growth inhibition (2) (AOP 291, as molecular initiating event)